# L-3-Aminoisobutanoate
KEGG compound C03284
Also called: (S)-3-Aminoisobutyrate; L-3-Aminoisobutyrate; (S)-3-Aminoisobutanoate; (S)-3-Amino-2-methylpropanoate; (S)-beta-Aminoisobutyrate; (S)-3-Aminoisobutyric acid

## Properties
- Formula: C4H9NO2
- Exact mass: 103.0633
- Mol weight: 103.12

## Reactions
- L-Alanine + (S)-Methylmalonate semialdehyde <=> Pyruvate + L-3-Aminoisobutanoate (R04187, EC 2.6.1.18)
- L-3-Aminoisobutanoate + 2-Oxoglutarate <=> (S)-Methylmalonate semialdehyde + L-Glutamate (R04188, EC 2.6.1.22)

## Pathways
- Valine, leucine and isoleucine degradation (map00280)
- Metabolic pathways (map01100)

## Classification
- Lipids > FA  Fatty acyls > FA01 Fatty Acids and Conjugates > FA0110 Amino fatty acids

## Cross-references
- PubChem: 6143
- ChEBI: 18188 33094
- LIPIDMAPS: LMFA01100050
- PDB-CCD: 62H[PDBj] BIB[PDBj]
- NIKKAJI: J52.799H
